Cxcl2: innate immunity interactions
Curated in InnateDB. Organism: Mus musculus.

- Hnrnpa0 physically associates with Cxcl2 mRNA (physical association; Cxcl2 RNA). coimmunoprecipitation, macrophage, PMID 12456657